MNXR174666: Mg2+-ATPase

Reaction: H(+) (MNXM1) [side 1] + 1-(15Z-tetracosenoyl)-2-(9Z,12Z-octadecadienoyl)-sn-glycero-3-phospho-L-serine (MNXM32640) [side 2] + ADP (MNXM40333) [side 1] + phosphate (MNXM9) [side 1] = 1-(15Z-tetracosenoyl)-2-(9Z,12Z-octadecadienoyl)-sn-glycero-3-phospho-L-serine (MNXM32640) [side 1] + ATP (MNXM3) [side 1] + H2O (WATER) [side 1]
Mass and charge balanced. Transport between compartments.
EC numbers: 3.6.3.1 (Transferred entry: 7.6.2.1)

The same reaction in each source database:
- ModelSEED rxn18339 (Mg2+-ATPase; 3.6.3.1-RXN.ce.metaexp.CPD-8411_CPD-8411; ATP phosphohydrolase (phospholipid-flipping); aminophospholipid-transporting ATPase; flippase; phospholipid-translocating ATPase): H2O [inside] + ATP [inside] + 1-(15Z-tetracosenoyl)-2-(9Z,12Z-octadecadienoyl)-sn-glycero-3-phosphoserine [inside] = ADP [inside] + Phosphate [inside] + H+ [inside] + 1-(15Z-tetracosenoyl)-2-(9Z,12Z-octadecadienoyl)-sn-glycero-3-phosphoserine [outside]
